Category: chemokine cxc
Organism: Homo sapiens
Source: ICELLNET, functional category of intercellular communication
Parent category: receptor

Members (11):
1. ACKR1, ACKR3, ACKR4, CCR3, CCR5, CXCR1, CXCR2, CXCR3, CXCR4, CXCR5, CXCR6